Pathway figure: Antigen challenge releases eosinophil MBP onto neuronal M2 receptors on airway parasympathetic nerves, causing M2 receptor dysfunction
Paper: Atropine-enhanced, antigen challenge-induced airway hyperreactivity in guinea pigs is mediated by eosinophils and nerve growth factor. Norah G. Verbout, et al. Am J Physiol Lung Cell Mol Physiol. 2009 Aug;297(2):L228-L237. PMC2742791, F8
Possible Homo sapiens genes, matched automatically to the figure's text: MBP, FGFR3, NGF, IL5, PRG3

Caption: Antigen challenge releases eosinophil MBP onto neuronal M2 receptors on airway parasympathetic nerves, causing M2 receptor dysfunction. Loss of M2 receptor function increases ACh release onto airway smooth muscle and increases bronchoconstriction (solid arrows and lines). Airway hyperreactivity and neuronal M2 receptor dysfunction are protected by depletion of eosinophils with antibody to IL-5 (Ab IL-5). NGF does not play a role in this pathway, since Ab NGF does not prevent antigen-induced airway hyperreactivity. In contrast, NGF, the source of which is unknown (?), becomes important when muscarinic receptors are blocked. Muscarinic blockade with atropine at the time of antigen challenge increases eosinophil activation and granule protein release, leading to airway hyperreactivity that is not mediated by M2 receptor dysfunction (dashed lines). Depletion of eosinophils (Ab IL-5) or inhibition of NGF (Ab NGF) decreases eosinophil activation and prevents atropine-enhanced antigen-induced airway hyperreactivity. One possible mechanism involves a negative regulatory pathway that is controlled by ACh. Inhibitory muscarinic receptors (MiR) limit NGF and, subsequently, inhibit release of a eosinophil factor. This factor (which may be NGF or another neuromediator) induces a change in parasympathetic nerve activity leading to hyperreactivity through a mechanism that does not involve neuronal M2 receptor dysfunction.
